An enzyme

Reaction:
- an acyl-CoA + 2 ferrocytochrome b5 + O2 + 2 H+ = an (11E)-enoyl-CoA + 2 ferricytochrome b5 + 2 H2O

Substrates:
- acyl-CoA; ferrocytochrome b5; O2; H+

Products:
- (11E)-enoyl-CoA; ferricytochrome b5; H2O

The enzyme described above: acyl-CoA 11-(E)-desaturase
EC 1.14.19.24
Class: Oxidoreductases > Acting on paired donors, with incorporation or reduction of molecular oxygen > With oxidation of a pair of donors resulting in the reduction of O2 to two molecules of water
Systematic name: acyl-CoA,ferrocytochrome b5:oxygen oxidoreductase (11,12 trans-dehydrogenating)

Comment:
- Involved in sex pheromone synthesis in the Lepidoptera (moths). The enzyme from the moth Spodoptera littoralis prefers 13:0 and 14:0 substrates. The product is formed by the stereospecific removal of the pro-R H at C-11 and the pro-S H at C-12. cf. EC 1.14.19.5, acyl-CoA 11-(Z)-desaturase.

History:
- EC 1.14.19.24 created 2000 as EC 1.14.99.31, transferred 2015 to EC 1.14.19.24

References:
- Foster S P and Roelofs W L. Biosynthesis of a monoene and a conjugated diene sex pheromone component of the lightbrown apple moth by 11 desaturation. Experientia 46:269-273 (1990)
- Martinez T et al. Sex pheromone biosynthetic pathway in Spodoptera littoralis and its activation by a neurohormone. J Biol Chem 265:1381-7 (1990) PMID:2295634
- Navarro I et al. Stereospecificity of the (E)- and (Z)-11 myristoyl desaturases in the biosynthesis of Spodoptera littoralis sex pheromone. J Am Chem Soc 119:11335-11336 (1997)
- Pinilla A et al. Cryptoregiochemistry of the delta11-myristoyl-CoA desaturase involved in the biosynthesis of Spodoptera littoralis sex pheromone. Biochemistry 38:15272-7 (1999) PMID:10563812
